Reactions of a pathway with the enzymes measured for them
1. Glycine + Choloyl-CoA <-> Coenzyme A + Glycocholate
   bile acid-CoA:amino acid N-acyltransferase (EC 2.3.1.65): Bos taurus; Homo sapiens BAAT (Q14032); Rattus norvegicus
2. H2O + Choloyl-CoA <-> Coenzyme A + 3alpha,7alpha,12alpha-Trihydroxy-5beta-cholanate
   palmitoyl-CoA hydrolase (EC 3.1.2.2): Homo sapiens BAAT (Q14032)
   bile-acid-CoA hydrolase (EC 2.8.3.25): Clostridium scindens baiF (P19413)
3. Glycine + Arachidonyl-CoA <-> Coenzyme A + N-Arachidonoylglycine
   bile acid-CoA:amino acid N-acyltransferase (EC 2.3.1.65): Homo sapiens BAAT (Q14032)
4. Glycine + Chenodeoxycholoyl-CoA <-> Coenzyme A + Glycochenodeoxycholate
   bile acid-CoA:amino acid N-acyltransferase (EC 2.3.1.65): Homo sapiens; Rattus norvegicus
5. H2O + Chenodeoxycholoyl-CoA <-> Coenzyme A + Chenodeoxycholate

Pathway: Bile secretion (SABIO-RK).